Possible Homo sapiens genes, matched automatically to the figure's text: SMAD2, SMAD4, SMAD3, MDM2, MMP2, TWIST1, TERT, POT1, CDH1, CDH2

Caption: A schematic diagram of the interconnection between EMT and TRF1/2. The cross sign indicates downregulation of the protein and the question mark indicates that the pathway or regulation is still unknown. Apart from EMT response, activation of the transforming growth factor-β (TGF-β) signaling pathway coordinates various critical events such as extracellular matrix (ECM) deposition and cell cycle arrest. It is predicted that EMT is also involved in telomere shortening via SNAIL1–TERT–TRF1 interaction.
Paper: Is There an Interconnection between Epithelial–Mesenchymal Transition (EMT) and Telomere Shortening in Aging?. Siti A. M. Imran, et al. Int J Mol Sci. 2021 Apr;22(8):3888. PMC8070110, Figure 2
Pathway figure: Schematic diagram of the interconnection between EMT and TRF1/2
